magnesium-protoporphyrin-IX 13-monomethyl ester,NADPH:oxygen oxidoreductase (hydroxylating)
KEGG reaction R06266

Equation
13(1)-Hydroxy-magnesium-protoporphyrin IX 13-monomethyl ester + NADPH + H+ + Oxygen <=> 13(1)-Oxo-magnesium-protoporphyrin IX 13-monomethyl ester + NADP+ + 2 H2O

Compounds
H2O (C00001, H2O)
NADPH (C00005, C21H30N7O17P3)
NADP+ (C00006, C21H29N7O17P3)
Oxygen (C00007, O2)
H+ (C00080, H)
13(1)-Hydroxy-magnesium-protoporphyrin IX 13-monomethyl ester (C11829, C35H34MgN4O5)
13(1)-Oxo-magnesium-protoporphyrin IX 13-monomethyl ester (C11830, C35H32MgN4O5)

Substrate-product pairs
NADPH / NADP+ (RC00001)
13(1)-Hydroxy-magnesium-protoporphyrin IX 13-monomethyl ester / 13(1)-Oxo-magnesium-protoporphyrin IX 13-monomethyl ester (RC01491)

Pathways
Porphyrin metabolism (map00860)
Biosynthesis of secondary metabolites (map01110)

Enzymes
magnesium-protoporphyrin IX monomethyl ester (oxidative) cyclase (EC 1.14.13.81)

Orthologs
magnesium-protoporphyrin IX monomethyl ester (oxidative) cyclase (acsF, chlE, K04035): Arabidopsis CRD1

Comment
the second step of three-step reaction (see R10068, R06265+R06266+R06267)

Cross-references
RHEA: 20544
